Cyclic-Alcohols (cpd26764) in ModelSEED biochemistry

Synonyms: a cyclic alcohol

MetaCyc Cyclic-Alcohols

Consumed in:
- Cyclic-Alcohols + Quinones <=> Cyclic-Ketones + Reduced-Quinones (rxn21567, EC 1.1.5.7)
- Cyclic-Alcohols + Quinones <=> Cyclic-Ketones (rxn47032, EC 1.1.5.7)